EC 4.1.1.22: histidine decarboxylase

Other names: L-histidine carboxy-lyase
Class: Lyases (EC 4.-.-.-) > Carbon-carbon lyases (EC 4.1.-.-) > Carboxy-lyases (EC 4.1.1.-)
Reaction catalysed:
- L-histidine + H(+) = histamine + CO2
Rhea reactions: L-histidine + H(+) = histamine + CO2 (RHEA:20840)
Comments:
- The enzyme from animal tissues contains a pyridoxal 5'-phosphate cofactor.
- The bacterial enzyme contains a tightly-bound pyruvoyl cofactor.
Cofactors recorded on its proteins: pyridoxal 5'-phosphate (20), pyruvate (5)
Pathways recorded on its proteins:
- Amine and polyamine biosynthesis; histamine biosynthesis; histamine from L-histidine (4)
- Siderophore biosynthesis; pseudomonine biosynthesis (1)
- Siderophore biosynthesis; anguibactin biosynthesis (1)

Swiss-Prot proteins (25 in 25 organisms):
- Acinetobacter baumannii (strain AB0057): hdc (B7I459)
- Acinetobacter baumannii (strain AB307-0294): hdc (B7GZJ8)
- Acinetobacter baumannii (strain ACICU): hdc (B2HVG6)
- Acinetobacter baumannii (strain ATCC 17978 / DSM 105126 / CIP 53.77 / LMG 1025 / NCDC KC755 / 5377): hdc (A3M7A4)
- Acinetobacter baumannii (strain AYE): hdc (B0VBU8)
- Bos taurus (Bovine): HDC (Q5EA83)
- Clostridium perfringens (strain 13 / Type A): hdc (P0C2E5)
- Clostridium perfringens (strain ATCC 13124 / DSM 756 / JCM 1290 / NCIMB 6125 / NCTC 8237 / Type A): hdc (Q0TU55)
- Drosophila melanogaster (Fruit fly): Hdc (Q05733)
- Homo sapiens (Human): HDC (P19113)
- Klebsiella aerogenes (Enterobacter aerogenes): hdc (P28577)
- Klebsiella ornithinolytica (Raoultella ornithinolytica): hdc (Q8L0Z4)
- Klebsiella planticola (Raoultella planticola): hdc (P28578)
- Lactobacillus sp. (strain 30a): hdcA (P00862)
- Lentilactobacillus buchneri (Lactobacillus buchneri): P04193
- Mesorhizobium japonicum (strain LMG 29417 / CECT 9101 / MAFF 303099) (Mesorhizobium loti (strain MAFF 303099)): hdc (Q98A07)
- Micrococcus sp: P00863
- Morganella morganii (Proteus morganii): hdc (P05034)
- Mus musculus (Mouse): Hdc (P23738)
- Pseudomonas entomophila (strain DSM 28517 / CCUG 61470 / CECT 7985 / L48): hdc (Q1IAK7)
- Pseudomonas fluorescens: hdc (P95477)
- Rattus norvegicus (Rat): Hdc (P16453)
- Solanum lycopersicum (Tomato) (Lycopersicon esculentum): HDC (P54772)
- Vibrio anguillarum (strain ATCC 68554 / 775) (Listonella anguillarum): hdc (Q56581)
- Vibrio campbellii (strain ATCC BAA-1116): hdc (A7MVI6)
